# SRC (part 3 of 3)
Organism: Homo sapiens
Modification: phosphorylation
Protein name: Proto-oncogene tyrosine-protein kinase Src

Substrates and sites (the sources may list a subunit or partner of the modifying enzyme):
PRKD2: Tyr87 [PhosphoSite, Sparser; PMID 28842658]
PRMT5: Tyr324 [PhosphoSite, REACH, SIGNOR, Sparser; PMID 32759981]
PROM1: Tyr828 [PhosphoSite, SIGNOR; PMID 19296573]; Tyr852 [PhosphoSite, SIGNOR; PMID 19296573]
PTEN: Tyr46 [PhosphoSite]; Tyr68 [PhosphoSite]; Tyr155 [PhosphoSite]; Tyr174 [PhosphoSite]; Tyr240 [HPRD, PhosphoSite, REACH, SIGNOR, Sparser, phosphoELM; PMID 24387334, 24830552, 30827889, 31085179, 11948419]; Tyr315 [HPRD, PhosphoSite, REACH, SIGNOR, phosphoELM; PMID 24830552, 11948419]; Tyr377 [PhosphoSite]
PTK2: Tyr194 [PhosphoSite]; Tyr397 [KEA, Li2012, NCI-PID, PhosphoSite, REACH, RLIMS-P, SIGNOR, Sparser; PMID 15611085, 10753828, 11369622, 12590707, 12876384, 15728464, 15735019, 18400991, 19568240, 20570886, 20847951, 23571270, 24778030, 24848258, 25118939, 25817040, 26509633, 27978555, 29706651, 32655375, 9425168]; Tyr407 [HPRD, KEA, PhosphoSite, REACH, RLIMS-P, Reactome, SIGNOR, Sparser; PMID 12960434, 15247219, 15561106, 16254240, 16760434, 17570479, 7529876, 14637190, 15735019, 17117420, 18562041, 19055942, 20407018, 21473875]; Tyr441 [PhosphoSite]; Tyr576 [HPRD, KEA, PhosphoSite, REACH, RLIMS-P, Reactome, SIGNOR, Sparser, dbPTM; PMID 17016520, 17389395, 19664994, 20068231, 7529876, 9507031, 15561106, 16153436, 17570479, 10428489, 12876384, 15735019, 16533505, 17524482, 18400991, 18562041, 18679417, 18973762, 19208836, 19695571, 20515733, 20616959, 20655298, 20822514, 21454698, 21473875, 21776383, 21925517, 22006118, 23571270, 23716717, 24015220, 25226367, 25918719, 26079101, 26142360, 26403261, 26446601, 26833789, 26866924, 26923073, 27438371, 27803182, 27931517, 28202937, 28213315, 28427224, 28712848, 29556515, 29966311, 31105595, 31816600, 31991559, 32046329, 32582965, 32843133, 33413438, 33530373, 33920284, 34367939, 15951569, 17192257, 18083107, 19339212, 19369195, 19534553]; Tyr577 [HPRD, KEA, PhosphoSite, REACH, RLIMS-P, Reactome, SIGNOR, Sparser, dbPTM; PMID 20068231, 7529876, 9507031, 15598735, 16153436, 17570479, 10428489, 10973994, 15451029, 15735019, 17117420, 17620366, 18679417, 18814847, 19208836, 19695571, 20515733, 20616959, 21454698, 21776383, 21829547, 22353809, 23275294, 23571270, 24015220, 25226367, 25918719, 26403261, 26446601, 26833789, 26866924, 26923073, 27803182, 27931517, 28213315, 28427224, 28444899, 28712848, 29556515, 31991559, 32046329, 32582965, 32843133, 33413438, 33920284, 34367939, 12387730, 18083107, 19339212, 19369195, 19534553]; Tyr742 [PhosphoSite, SIGNOR; PMID 17289681]; Tyr861 [BEL-Large-Corpus, HPRD, KEA, NCI-PID, PhosphoSite, REACH, RLIMS-P, Reactome, SIGNOR, Sparser, phosphoELM; PMID 11927607, 8941336, 11602246, 15247219, 7529876, 11696015, 11821402, 12464388, 12753909, 15212693, 15735019, 15743500, 16919435, 17289681, 17968709, 18562041, 19055942, 19568240, 20103658, 20407018, 20705914, 21034468, 21045155, 21057587, 21829547, 21940449, 22814579, 23729178, 23764511, 24164353, 24389213, 25127991, 25530216, 27351421, 27931517, 28701735, 28956212, 29190494, 31991559, 32108024, 32843133]; Tyr898 [PhosphoSite]; Tyr925 [BEL-Large-Corpus, HPRD, KEA, Li2012, NCI-PID, PhosphoSite, REACH, RLIMS-P, Reactome, Sparser; PMID 7997267, 8816475, 12370821, 17570479, 10477763, 11278488, 11418135, 11476890, 14604860, 14984767, 15817476, 17438336, 18562041, 18793427, 19055942, 19138410, 19171305, 19568240, 19826415, 20159588, 20363319, 20407018, 20616959, 20621036, 21062671, 21741394, 21852560, 22194915, 22287273, 22570868, 22673733, 22710722, 22800863, 22926416, 25067788, 25319025, 25711940, 25866790, 25868388, 25913180, 26381822, 26393679, 26689988, 26923073, 27542844, 27931517, 28141839, 28213315, 28423510, 28701735, 29642469, 31671774, 31940873, 31991559, 32655375, 33050159, 33079227, 33726836, 9032297, 9330873, 9330875, 9402009, 9425168, 9561846, 9748249, 9864370]; Tyr1007 [PhosphoSite, REACH, Sparser; PMID 28213315]
PTK2B: Tyr402 [HPRD, KEA, Li2012, PhosphoSite, REACH, RLIMS-P, SIGNOR, Sparser, phosphoELM; PMID 15585656, 15695828, 23587524, 26866924]; Tyr579 [KEA, REACH, RLIMS-P, Sparser, dbPTM; PMID 15070849, 20001213, 26866924, 12522270, 17192257, 18083107, 19369195, 19534553]; Tyr580 [REACH, RLIMS-P, dbPTM; PMID 20001213, 26866924, 12522270, 17389395, 18083107, 19369195, 19534553, 20028775, 20381867]; Tyr881 [REACH, RLIMS-P, Sparser, dbPTM; PMID 12967635, 20521079]
PTP4A3: Tyr53 [REACH, RLIMS-P, SIGNOR, Sparser; PMID 23691193, 32456226]
PTPN6: Tyr536 [HPRD, KEA, Li2012, PhosphoSite, SIGNOR, phosphoELM; PMID 12468540, 14699166, 14757045, 7512963, 8114715, 8692915]; Tyr538 [KEA; PMID 12468540, 14699166, 14757045, 7512963, 8114715, 8692915]; Tyr564 [BEL-Large-Corpus, KEA, Li2012, PhosphoSite, SIGNOR, phosphoELM; PMID 10488096, 10574931, 12468540, 14699166, 14757045, 8114715, 8692915, 15212693]; Tyr566 [KEA; PMID 10488096, 10574931, 12468540, 14699166, 14757045, 8114715, 8692915]
PTPRA: Tyr789 [HPRD, KEA, PhosphoSite; PMID 11923305, 16497976, 17016520, 17389395, 18578522, 20068231, 7518772]; Tyr798 [HPRD, KEA, PhosphoSite, SIGNOR, phosphoELM; PMID 11923305, 16497976, 17016520, 17389395, 18578522, 20068231, 7518772]
PTPRJ: Tyr1311 [PhosphoSite, REACH, SIGNOR, Sparser; PMID 26556953, 22898603]; Tyr1320 [PhosphoSite, REACH, SIGNOR, Sparser; PMID 26556953, 22898603]
PTTG1IP: Tyr174 [PhosphoSite, REACH, RLIMS-P, Sparser; PMID 23678037, 27603901]
PXN: Tyr31 [BEL-Large-Corpus, KEA, Li2012, REACH, Sparser; PMID 10823820, 11774284, 12408869, 15107421, 15572663, 15817476, 16254239, 17570479, 7537852, 15212693, 22638989, 24364863, 25182764, 25323586, 25405379, 25795725, 26700725, 27669437, 28214467, 33561958, 33823745]; Tyr40 [BEL-Large-Corpus, HPRD, KEA, Li2012, PhosphoSite, phosphoELM; PMID 11695992, 16254239, 15212693]; Tyr88 [BEL-Large-Corpus, HPRD, KEA, Li2012, PhosphoSite, REACH, SIGNOR, Sparser, phosphoELM; PMID 11695992, 16254239, 17570479, 15212693, 27447856]; Tyr118 [BEL-Large-Corpus, KEA, Li2012, REACH, Sparser; PMID 11774284, 15107421, 15572663, 15592455, 15817476, 16094384, 16254239, 17570479, 7537852, 7615549, 15212693, 18363833, 19138410, 20103658, 22638989, 23457577, 24364863, 25323586, 25405379, 25795725, 26700725, 27669437, 27941878, 28214467, 28376152, 28626446, 32934005, 33823745]
RAB34: Tyr247 [PhosphoSite]
RAC1: Tyr64 [PhosphoSite, REACH, RLIMS-P, Sparser; PMID 22163037, 26816343, 29036929, 30544910, 32392742]
RACK1: Tyr52 [PhosphoSite, REACH; PMID 23652203]; Tyr228 [HPRD, KEA, PhosphoSite, REACH, SIGNOR, Sparser, phosphoELM; PMID 12400005, 21677780, 21978545, 23652203, 31358728]; Tyr246 [KEA, PhosphoSite, REACH, RLIMS-P, SIGNOR, Sparser, phosphoELM; PMID 12400005, 21677780, 21978545, 22523568, 23652203, 31358728]
RAF1: Ser338 [HPRD, KEA, PhosphoSite, REACH, Reactome, Sparser, phosphoELM; PMID 17097642, 11376654]; Ser339 [HPRD, KEA, PhosphoSite, phosphoELM; PMID 17097642]; Tyr340 [HPRD, KEA, PhosphoSite, REACH, RLIMS-P, SIGNOR, dbPTM, phosphoELM; PMID 15710605, 17097642, 10998357, 12551923, 12952943, 29063113, 7692235]; Tyr341 [BEL-Large-Corpus, HPRD, KEA, PhosphoSite, REACH, RLIMS-P, Reactome, SIGNOR, Sparser, dbPTM, phosphoELM; PMID 10205168, 15258589, 17097642, 8876196, 12551923, 16170185, 16630891, 22592532, 25794709, 26251594, 29063113]
RAPGEF1: Tyr504 [BEL-Large-Corpus, KEA, PhosphoSite, SIGNOR, phosphoELM; PMID 10318861, 12734187, 14551197, 15320955, 15212693]; Tyr522 [HPRD, KEA, PhosphoSite, phosphoELM; PMID 10318861, 12734187, 14551197, 15320955]
RBM10: Tyr16 [PhosphoSite, Sparser; PMID 18988627]; Tyr81 [PhosphoSite]; Tyr434 [PhosphoSite]; Tyr500 [PhosphoSite]; Tyr905 [PhosphoSite]; Tyr971 [PhosphoSite]
RET: Tyr905 [HPRD, KEA, Li2012, PhosphoSite, phosphoELM; PMID 11713247, 17570479]
RGS16: Tyr168 [HPRD, KEA, PhosphoSite, SIGNOR, phosphoELM; PMID 11602604, 12588871]; Tyr177 [HPRD, KEA, PhosphoSite, SIGNOR, phosphoELM; PMID 11602604, 12588871]
RHBG: Tyr429 [PhosphoSite]
RHOA: Tyr34 [PhosphoSite, SIGNOR; PMID 23027962]; Tyr66 [PhosphoSite, SIGNOR; PMID 23027962]
RHOU: Tyr254 [PhosphoSite, SIGNOR; PMID 20547754]
RMDN3: Tyr176 [PhosphoSite, REACH, RLIMS-P, Sparser; PMID 19012732, 21513978, 22544307, 28754031]
ROCK2: Tyr722 [REACH, dbPTM; PMID 23991123, 18559669, 20826462]
RPS6KA3: Tyr470 [KEA, PhosphoSite; PMID 18156174]; Tyr483 [KEA, PhosphoSite; PMID 18156174]; Tyr488 [KEA, PhosphoSite, SIGNOR, phosphoELM; PMID 18156174]; Tyr529 [KEA, PhosphoSite, REACH, RLIMS-P, SIGNOR, Sparser; PMID 18156174, 20969498]; Tyr580 [KEA, PhosphoSite; PMID 18156174]; Tyr644 [KEA, PhosphoSite; PMID 18156174]; Tyr707 [HPRD, KEA, PhosphoSite, phosphoELM; PMID 12601080]
RPS6KB1: Tyr62 [KEA; PMID 16640565]
RPS6KB2: Tyr45 [KEA, PhosphoSite, SIGNOR; PMID 16640565]
RRAS: Tyr66 [BEL-Large-Corpus, HPRD, KEA, PhosphoSite, SIGNOR, phosphoELM; PMID 10570155, 11682467, 15212693]
SDC1: Tyr286 [PhosphoSite]
SDC2: Tyr179 [PhosphoSite]
SDC4: Tyr180 [PhosphoSite, REACH, Sparser; PMID 23453597, 25219541]; Tyr197 [PhosphoSite]
SDCBP: Tyr4 [PhosphoSite, REACH, RLIMS-P, Sparser; PMID 22349701, 27578500]; Tyr46 [PhosphoSite, Sparser; PMID 29109268]
SDHA: Tyr215 [PhosphoSite, REACH, SIGNOR; PMID 22823520]
SF3B2: Tyr379 [PhosphoSite]; Tyr592 [PhosphoSite]
SFPQ: Tyr597 [PhosphoSite]; Tyr691 [PhosphoSite]
SH3GL1: Tyr315 [KEA, PhosphoSite, RLIMS-P, SIGNOR, Sparser, phosphoELM; PMID 16054026, 23255596, 33562737]
SH3GLB1: Tyr80 [PhosphoSite]
SH3PXD2B: Tyr508 [PhosphoSite, REACH, RLIMS-P, SIGNOR; PMID 20943948]
SHC1: Tyr194 [PhosphoSite]; Tyr195 [PhosphoSite]; Tyr239 [HPRD, KEA; PMID 10482988, 16497976, 17016520, 17389395, 19901323, 20068231, 9388490, 9710204, 10891441, 11075717, 11687594, 15592455, 9121430, 9685404, 9927207]; Tyr240 [HPRD, KEA; PMID 10482988, 16497976, 17389395, 19901323, 20068231, 9096689, 9388490, 9710204, 11075717, 15592455, 9121430, 9685404, 9927207]; Tyr272 [PhosphoSite]; Tyr349 [BEL-Large-Corpus, HPRD, KEA, Li2012, PhosphoSite, REACH, SIGNOR, Sparser, phosphoELM; PMID 15688026, 16497976, 17016520, 17389395, 19901323, 20068231, 9685404, 10482988, 10891441, 11075717, 11687594, 14963047, 15592455, 9121430, 9388490, 9710204, 9927207, 15212693, 26551075, 8939605]; Tyr350 [BEL-Large-Corpus, HPRD, KEA, PhosphoSite, REACH, SIGNOR, Sparser, phosphoELM; PMID 15688026, 16497976, 17389395, 19901323, 20068231, 9685404, 10482988, 11075717, 15592455, 9096689, 9121430, 9388490, 9710204, 9927207, 15212693, 26551075, 8939605]; Tyr427 [KEA, Li2012, PhosphoSite; PMID 17570479]; Tyr428 [HPRD, PhosphoSite, phosphoELM]
SHC3: Tyr218 [PhosphoSite, SIGNOR; PMID 11791173]; Tyr219 [PhosphoSite, SIGNOR; PMID 11791173]; Tyr256 [PhosphoSite]; Tyr257 [PhosphoSite]; Tyr283 [PhosphoSite, SIGNOR; PMID 11791173]; Tyr301 [PhosphoSite, SIGNOR; PMID 11791173]; Tyr341 [PhosphoSite]; Tyr342 [PhosphoSite]; Tyr379 [PhosphoSite]; Tyr380 [PhosphoSite]; Tyr406 [PhosphoSite]; Tyr424 [PhosphoSite]
SIRT2: Tyr104 [PhosphoSite, RLIMS-P, SIGNOR; PMID 24996174]
SLC11A1: Tyr15 [PhosphoSite, SIGNOR, Sparser; PMID 29723216]
SLC25A4: Tyr195 [PhosphoSite, Sparser; PMID 20007455, 22823520]
SLC6A4: Tyr47 [PhosphoSite, REACH, SIGNOR; PMID 31916747, 21992875]; Tyr142 [PhosphoSite, REACH, SIGNOR; PMID 31916747, 21992875]
SNCA: Tyr125 [BEL-Large-Corpus, HPRD, KEA, NCI-PID, PhosphoSite, REACH, Sparser, phosphoELM; PMID 11162638, 11744621, 12096713, 12893833, 11078745, 15212693, 24860424, 28671665]
SOCS1: Tyr80 [PhosphoSite, SIGNOR, Sparser; PMID 31557897, 31101761]
SPRY2: Tyr55 [BEL-Large-Corpus, KEA, NCI-PID, PhosphoSite, Reactome, SIGNOR, Sparser, phosphoELM; PMID 12593795, 12815057, 15564375, 15637081, 16000370, 15212693, 16893902, 19182515]
SPTAN1: Tyr1073 [HPRD, PhosphoSite]; Tyr1176 [HPRD, KEA, PhosphoSite, SIGNOR, phosphoELM; PMID 11971983]
SRC: Tyr93 [KEA; PMID 9655255]; Tyr216 [HPRD, KEA, PhosphoSite, SIGNOR, phosphoELM; PMID 12753909]; Tyr338 [KEA, PhosphoSite, phosphoELM; PMID 7578094]; Tyr419 [BEL-Large-Corpus, HPRD, KEA, PhosphoSite, REACH, RLIMS-P, Reactome, SIGNOR, Sparser, phosphoELM; PMID 14661060, 15466214, 17016520, 17389395, 19664994, 9988270, 11278940, 11804588, 15489898, 17081983, 17192257, 6273838, 7578094, 11149930, 11882598, 11940607, 12014987, 12402152, 12509223, 12748308, 15212693, 15451029, 15958584, 16511561, 16638134, 1705002, 1707141, 17188706, 18069897, 18205698, 18460189, 18583343, 19513066, 19563782, 19602257, 20682655, 20738847, 20833166, 21399647, 21496428, 21915273, 22197222, 22276155, 22310287, 22353809, 22390300, 22457730, 22541814, 22675553, 22848394, 22920546, 23335000, 23349873, 23691193, 23923048, 24136222, 24260357, 24358106, 24675741, 24709904, 24829380, 25071818, 25077631, 25144189, 25287652, 25339152, 25505586, 25585026, 25742624, 25779657, 25860930, 25937636, 26071201, 26142315, 26216901, 26358373, 26381822, 26444028, 26446601, 26453921, 26461366, 26466383, 26689988, 26928584, 26984511, 27101103, 27115835, 27387461, 27391443, 27432652, 27480221, 27611995, 27716204, 27760157, 27935824, 28068967, 28178691, 29464048, 30285892, 34290270, 7592753, 9477973, 9523754, 9679153]; Tyr530 [HPRD, PhosphoSite, REACH, RLIMS-P, SIGNOR, Sparser, phosphoELM; PMID 15363460, 15845350, 20945416, 23051580, 23378895, 23571270, 23824743, 23940616, 24515523, 25585026, 26234813, 26453921, 27294960, 27391443, 28178691, 32132891, 7592753, 7678701, 8755732]
SRRT: Tyr92 [PhosphoSite]; Tyr175 [PhosphoSite]; Tyr798 [PhosphoSite]; Tyr836 [PhosphoSite]
STAP2: Tyr22 [HPRD, KEA, PhosphoSite, SIGNOR, phosphoELM; PMID 12540842]; Tyr250 [HPRD, PhosphoSite, phosphoELM; PMID 12540842]; Tyr310 [HPRD, PhosphoSite, phosphoELM; PMID 12540842]; Tyr322 [HPRD, KEA, PhosphoSite, SIGNOR, phosphoELM; PMID 12540842]
STAT1: Tyr701 [HPRD, KEA, Li2012, PhosphoSite, SIGNOR, phosphoELM; PMID 10748192, 10918587, 10982844, 11152457, 11294897, 11438544, 11839738, 12637327, 12817007, 15322115, 7543024, 7592750, 7657660, 7690989, 9355737, 14978237]
STAT3: Tyr45 [PhosphoSite]; Tyr68 [PhosphoSite]; Tyr704 [HPRD, KEA; PMID 10918587, 11294897, 11350938, 11940572, 12244095, 12576423, 12626508, 14551213, 17016520, 17389395, 19901323, 8626374]; Tyr705 [BEL-Large-Corpus, HPRD, KEA, NCI-PID, PhosphoSite, REACH, RLIMS-P, SIGNOR, Sparser, phosphoELM; PMID 10918587, 11294897, 11350938, 11940572, 12244095, 12576423, 12626508, 14551213, 16497976, 17016520, 17389395, 19901323, 8626374, 11429593, 11850821, 15037656, 15592455, 8272872, 9083098, 9305919, 9566874, 9582023, 10815799, 11404481, 15212693, 15979846, 22303479, 23350355, 23825704, 23928694, 24743777, 24922077, 25185686, 27472461, 28415760, 28978186, 29036202, 29082496, 29568932, 30717267, 32325185, 9344858, 9484840]
STAT5A: Tyr694 [BEL-Large-Corpus, HPRD, KEA, NCI-PID, PhosphoSite, REACH, RLIMS-P, SIGNOR, Sparser, phosphoELM; PMID 11413148, 11641791, 17081983, 7925280, 8617237, 15212693, 15702476, 22090359, 31752278]
STAT5B: Tyr679 [BEL-Large-Corpus, HPRD, KEA, SIGNOR, phosphoELM; PMID 12621061]; Tyr699 [BEL-Large-Corpus, HPRD, PhosphoSite, REACH, RLIMS-P, phosphoELM; PMID 12429742, 12621061, 17997837, 19438593]
STING1: Tyr245 [PhosphoSite]
SYNJ2: Tyr490 [PhosphoSite, REACH, RLIMS-P, Sparser; PMID 23076136]
TERT: Tyr707 [BEL-Large-Corpus, HPRD, KEA, PhosphoSite, RLIMS-P, SIGNOR, Sparser, dbPTM, phosphoELM; PMID 12808100, 20211239, 22872811, 28264499, 31781563, 31903880, 32502898, 33132941, 18829466]
TFG: Tyr33 [PhosphoSite]; Tyr247 [PhosphoSite]
TFRC: Tyr20 [PhosphoSite, RLIMS-P; PMID 21859709]
TGFBR2: Tyr284 [PhosphoSite, REACH, RLIMS-P, SIGNOR, Sparser; PMID 16859511, 17440088, 19114990, 21532881, 26357075, 26849234, 34193161]; Tyr309 [PhosphoSite]
THOC5: Tyr225 [PhosphoSite, REACH; PMID 26919114]
THRAP3: Tyr68 [PhosphoSite]; Tyr107 [PhosphoSite]; Tyr118 [HPRD, PhosphoSite]; Tyr344 [PhosphoSite]
THRB: Tyr406 [PhosphoSite]
TIAM1: Tyr384 [NCI-PID, REACH, RLIMS-P, SIGNOR, Sparser; PMID 19285946]
TIMP2: Tyr62 [PhosphoSite]; Tyr90 [PhosphoSite]; Tyr165 [PhosphoSite]
TLR3: Tyr759 [PhosphoSite, REACH, RLIMS-P, SIGNOR, Sparser; PMID 24526685, 25022196, 27514533]
TNK2: Tyr284 [dbPTM; PMID 15308621, 16472662, 17389395, 19369195, 20333297, 20623637, 20979614, 21169560, 21309750]; Tyr859 [SIGNOR; PMID 36178070]; Tyr860 [SIGNOR; PMID 36178070]
TNS3: Tyr1173 [PhosphoSite, SIGNOR; PMID 19732724]; Tyr1206 [PhosphoSite, SIGNOR; PMID 19732724]; Tyr1256 [PhosphoSite, SIGNOR; PMID 19732724]
TP53: Tyr126 [PhosphoSite, RLIMS-P, SIGNOR; PMID 25071020]; Tyr220 [PhosphoSite, SIGNOR; PMID 25071020]
TP73: Tyr28 [PhosphoSite, REACH, RLIMS-P, dbPTM; PMID 17535448]
TRAF6: Tyr68 [SIGNOR; PMID 37977223]; Tyr288 [SIGNOR; PMID 37977223]; Tyr326 [SIGNOR; PMID 37977223]; Tyr353 [SIGNOR; PMID 37977223]; Tyr381 [SIGNOR; PMID 37977223]; Tyr473 [SIGNOR; PMID 37977223]
TRIM25: Tyr278 [PhosphoSite, REACH, SIGNOR, Sparser; PMID 32117959, 30100205]
TRIP10: Tyr471 [HPRD, PhosphoSite]
TRIP6: Tyr55 [KEA, NCI-PID, PhosphoSite, REACH, Sparser, dbPTM; PMID 15988003, 14688263, 16880273, 20876301, 21689746, 27134758, 17591779]
TRPC6: Tyr31 [REACH, SIGNOR; PMID 21471003]
TRPV1: Tyr200 [NCI-PID, PhosphoSite, REACH, Sparser; PMID 16319926, 17582331, 24494677, 24717323, 25970319, 30292787]
TXK: Tyr420 [HPRD, KEA, PhosphoSite, SIGNOR, phosphoELM; PMID 11353545]
UGT2B7: Tyr438 [PhosphoSite, SIGNOR; PMID 19289110]
USP2: Ser207 [PhosphoSite]; Ser225 [PhosphoSite]
VAMP7: Tyr45 [PhosphoSite, REACH, SIGNOR, Sparser; PMID 31830556, 23471971]
VAV3: Tyr173 [PhosphoSite, SIGNOR; PMID 17998938]
VCL: Tyr100 [HPRD, KEA, PhosphoSite, REACH, SIGNOR, Sparser; PMID 15229287, 28684609]; Tyr1065 [KEA; PMID 15229287]; Tyr1133 [HPRD, KEA, PhosphoSite, REACH, RLIMS-P, SIGNOR, Sparser, phosphoELM; PMID 15229287, 25115937, 28592633, 28684609, 30653966]
VHL: Tyr185 [REACH, SIGNOR; PMID 21212839]
VIL1: Tyr46 [PhosphoSite]; Tyr60 [HPRD, KEA, PhosphoSite, SIGNOR, phosphoELM; PMID 15342783]; Tyr64 [PhosphoSite]; Tyr81 [HPRD, KEA, PhosphoSite, SIGNOR; PMID 15342783]; Tyr256 [HPRD, KEA, PhosphoSite, SIGNOR; PMID 15342783]
WASF1: Tyr125 [KEA, PhosphoSite, REACH, RLIMS-P, SIGNOR, Sparser, phosphoELM; PMID 16317717, 23354023]
WBP2: Tyr192 [PhosphoSite, SIGNOR; PMID 21642474]; Tyr231 [PhosphoSite, SIGNOR; PMID 21642474]
WNK4: Tyr1113 [PhosphoSite, SIGNOR; PMID 25805816]; Tyr1115 [PhosphoSite, SIGNOR; PMID 25805816]; Tyr1164 [PhosphoSite, SIGNOR; PMID 25805816]
WWOX: Tyr33 [HPRD, KEA, PhosphoSite, RLIMS-P, SIGNOR, Sparser, phosphoELM; PMID 15070730, 25441426, 30700826]
XRCC6: Tyr530 [PhosphoSite, REACH, RLIMS-P; PMID 27998981]
YAP1: Tyr341 [PhosphoSite, SIGNOR; PMID 27013234]; Tyr357 [PhosphoSite, SIGNOR; PMID 27013234]; Tyr394 [PhosphoSite, SIGNOR; PMID 27013234]
ZAP70: Tyr319 [KEA, Li2012, PhosphoSite; PMID 17570479]
ZC3H4: Tyr158 [PhosphoSite]; Tyr247 [PhosphoSite]; Tyr1218 [PhosphoSite]